Regulated entity: POU5F1
Type: protein
Organism: Homo sapiens
Identifier: Q01860
Protein name: POU domain, class 5, transcription factor 1

Curated causal relations that act on it:
1. A6/b1 integrin (complex: ITGB1, ITGA6) increases the expression of POU5F1 (indirect).
  Evidence (PMID 18757303; Mus musculus): Recombinant human LN-511 alone was suffi- cient to enable self-renewal of mouse ES cells for up to 169 days (31 passages). Cells cultured on LN-511 maintained expression of pluripotency markers, such as Oct4, Sox2, Tert, UTF1, and Nanog ES cells interacted with LN-511 via β1-integrins, mostly a6b1 and aVb1.
2. Av/b1 integrin (complex: ITGB1, ITGAV) increases the expression of POU5F1 (indirect).
  Evidence (PMID 18757303; Mus musculus): Recombinant human LN-511 alone was suffi- cient to enable self-renewal of mouse ES cells for up to 169 days (31 passages). Cells cultured on LN-511 maintained expression of pluripotency markers, such as Oct4, Sox2, Tert, UTF1, and Nanog ES cells interacted with LN-511 via β1-integrins, mostly a6b1 and aVb1.
3. CTNNB1 (Catenin beta-1) up-regulates the activity of POU5F1 by binding.
  Evidence (PMID 21295277; Mus musculus, embryonic stem cell): We provide evidence suggesting that Beta-catenin's interaction with the pluripotency regulator Oct-4 at least partially underlies its effects on sustaining pluripotency.
4. AKT (protein family: AKT1, AKT2, AKT3) stabilizes POU5F1 by phosphorylation at Thr235 (QARKRKRtSIENRVR).
  Evidence (PMID 23041284; Homo sapiens, NCCIT cell): Here we show that in ECCs, Akt phosphorylated the master pluripotency factor Oct4 at threonine 235, and that the levels of phosphorylated Oct4 in ECCs correlated with resistance to apoptosis and tumorigenic potential. Phosphorylation of Oct4 increased its stability and facilitated its nuclear localization and its interaction with Sox2, which promoted the transcription of the core stemness genes POU5F1 and NANOG.
5. AKT1 (RAC-alpha serine/threonine-protein kinase) stabilizes POU5F1 by phosphorylation at Thr235 (QARKRKRtSIENRVR).
  Evidence (PMID 23041284; Homo sapiens, NCCIT cell): Here we show that in ECCs, Akt phosphorylated the master pluripotency factor Oct4 at threonine 235, and that the levels of phosphorylated Oct4 in ECCs correlated with resistance to apoptosis and tumorigenic potential. Phosphorylation of Oct4 increased its stability and facilitated its nuclear localization and its interaction with Sox2, which promoted the transcription of the core stemness genes POU5F1 and NANOG.
6. AKT2 (RAC-beta serine/threonine-protein kinase) stabilizes POU5F1 by phosphorylation at Thr235 (QARKRKRtSIENRVR).
  Evidence (PMID 23041284; Homo sapiens, NCCIT cell): Here we show that in ECCs, Akt phosphorylated the master pluripotency factor Oct4 at threonine 235, and that the levels of phosphorylated Oct4 in ECCs correlated with resistance to apoptosis and tumorigenic potential. Phosphorylation of Oct4 increased its stability and facilitated its nuclear localization and its interaction with Sox2, which promoted the transcription of the core stemness genes POU5F1 and NANOG.
7. AKT3 (RAC-gamma serine/threonine-protein kinase) stabilizes POU5F1 by phosphorylation at Thr235 (QARKRKRtSIENRVR).
  Evidence (PMID 23041284; Homo sapiens, NCCIT cell): Here we show that in ECCs, Akt phosphorylated the master pluripotency factor Oct4 at threonine 235, and that the levels of phosphorylated Oct4 in ECCs correlated with resistance to apoptosis and tumorigenic potential. Phosphorylation of Oct4 increased its stability and facilitated its nuclear localization and its interaction with Sox2, which promoted the transcription of the core stemness genes POU5F1 and NANOG.
8. CDK7 (Cyclin-dependent kinase 7) stabilizes POU5F1 by phosphorylation at Ser12 (LASDFAFsPPPGGGG).
  Evidence (PMID 31306665; Homo sapiens, embryonic stem cell): Here, we combined molecular and cellular biology with CRISPR/Cas9-mediated genome engineering to pinpoint the function of serine 12 of OCT4 in ESCs. Using chemical inhibitors and an antibody specific to OCT4 phosphorylated on S12, we identified cyclin-dependent kinase (CDK) 7 as upstream kinase.  Phosphorylation of OCT4 on S12 has been previously implicated to stabilize OCT4 by binding to PIN1, thereby preventing ubiquitinylation by WWP2.
9. CyclinE/CDK2 (complex: CCNE2, CDK2) stabilizes POU5F1 by phosphorylation at Ser12 (LASDFAFsPPPGGGG).
  Evidence (PMID 31306665; in vitro): Recently, Liu et al. [3] identified CyclinE/CDK2 to be the kinase phosphorylating OCT4 on serine 12 (S12), serine 355 (S355) and threonine 322 (T322) by elegantly combining genetics and biochemistry. Knockout of all five G1 cyclins (D1, D2, D3, E1 and E2) in mESCs (coined Q-KO cells) and consequent inactivation of CDK2/4/ 6 leads to perturbation of the pluripotent state and to the adaption of the trophectoderm cell fate. This was attributed to reduced phosphorylation of OCT4 (as well as SOX2 and NANOG) leading to an increase of protein turnover [3].
  Evidence (PMID 31306665; in vitro): Recent work found that CyclinE/CDK2 can phosphorylate OCT4 on serine 12 (S12), serine 355 (S355) and threonine 322 (T322) in vitro Phosphorylation of OCT4 on S12 has been previously implicated to stabilize OCT4 by binding to PIN1, thereby preventing ubiquitinylation by WWP2.
10. MAPKAPK2 (MAP kinase-activated protein kinase 2) up-regulates the activity of POU5F1 by phosphorylation at Ser111 (ESNSDGAsPEPCTVT).
  Evidence (PMID 32409685; Homo sapiens): MK2 mediated OCT4 transcriptional activation is a novel mechanism for activating the MYC oncogene in progressive disease neuroblastoma that provides a therapeutic target. OCT4 phosphorylation at the S111 residue by MK2 was upstream of MYC transcriptional activation.
11. CD44 (CD44 antigen) increases the expression of POU5F1 by transcriptional regulation (indirect).
  Evidence (PMID 34418441; Homo sapiens, fibroblast, pancreatic ductal carcinoma cell): CD44 KD reduced KLF4, ABCG2, and OCT3/4
12. ETV4 (ETS translocation variant 4) increases the expression of POU5F1 by transcriptional regulation (indirect).
  Evidence (PMID 24983502; Homo sapiens): Transcriptional activation of oct4 by the ets transcription factor pea3 in nccit human embryonic carcinoma cells
13. PRDM14 (PR domain zinc finger protein 14) increases the expression of POU5F1 by transcriptional regulation (indirect).
  Evidence (PMID 20953172; Homo sapiens, embryonic stem cell): We showed that PRDM14 regulates directly the expression of key pluripotency gene POU5F1 through its proximal enhancer.
14. SOX2/POU5F1 (complex: SOX2, POU5F1) increases the expression of POU5F1 by transcriptional regulation.
  Evidence (PMID 31583686): Both SOX2 and SOX17 are able to partner with OCT4 and, as a consequence, recognize and bind specific binding motifs.6, 7 In human and mouse ESCs, SOX2/OCT4 bind to canonical motifs (CTTTGTCATGCAAAT-like), which are composite SOX (CATTGTC-like) and OCT (ATGCAAAT-like) motifs This way SOX17 and SOX2 regulate a common set of pluripotency and GC-related genes (PRDM14, DPPA4, TDGF1, NANOG, LIN28A, TRIM71, OTX2, PIM2) (Fig. 6). Additionally, in TCam-2 cells SOX17 binds to compressed motifs or SOX motifs (not bound by SOX2 in ECs), thereby regulating the PGC specifiers PRDM1 and TFAP2C, the GC-related genes NANOS3 and BMP7 and the cancer-related genes MYC and IGF1 (Fig. 6). In 2102EP cells, SOX2 further binds canonical elements or SOX motifs (not bound by SOX17 in TCam-2), regulating additional pluripotency genes (GDF3, LEFTY2, SALL4, SOX2 and POU5F1) (Fig. 6).
15. SPP1 (Osteopontin) increases the expression of POU5F1 by transcriptional regulation (indirect).
  Evidence (PMID 34418441; Homo sapiens, fibroblast, pancreatic ductal carcinoma cell): OPN/SPP1 KD decreased the expressions of KLF4, NANOG, OCT3/4, and ABCG2 compared to scrambled control CAF-CM-treated PC cells
16. ZNF322 (Zinc finger protein 322) increases the expression of POU5F1 by transcriptional regulation.
  Evidence (PMID 24550733; Mus musculus): Chromatin immunoprecipitation (ChIP) and dual-luciferase reporter assays revealed that Zfp322a binds to Pou5f1 and Nanog promoters and regulates their transcription.
17. AURKB (Aurora kinase B) down-regulates the activity of POU5F1 by phosphorylation.
  Evidence (PMID 26880562; Homo sapiens): Aurkb phosphorylates Oct4(S229) during G2/M phase, leading to the dissociation of Oct4 from chromatin, whereas PP1 binds Oct4 and dephosphorylates Oct4(S229) during M/G1 transition, which resets Oct4-driven transcription for pluripotency and the cell cycle.
18. ERK1/2 (protein family: MAPK3, MAPK1) down-regulates POU5F1 by phosphorylation.
  Evidence (PMID 23024368; Homo sapiens; inferred from 70% family members): Phosphorylation of this site downregulates nanog, sox2, rex1 and upregulates bmp4, gata6, ddlx5.
19. Gbeta (protein family: GNB5, GNB3, GNB1, GNB2, GNB4) down-regulates POU5F1 by phosphorylation.
  Evidence (PMID 23024368; Homo sapiens; inferred from 70% family members): Phosphorylation of this site downregulates nanog, sox2, rex1 and upregulates bmp4, gata6, ddlx5.
20. MAPK1 (Mitogen-activated protein kinase 1) down-regulates POU5F1 by phosphorylation at Ser111 (ESNSDGAsPEPCTVT).
  Evidence (PMID 23024368; Homo sapiens): We demonstrate that oct4a interacts with erk1/2 by using both in vitro gst pulldown and in vivo co-immunoprecipitation assays. Ms analysis identified phosphorylation of oct4a at ser-111. / serine 111 phosphorylation regulates oct4a protein subcellular distribution and degradation.
21. MAPK3 (Mitogen-activated protein kinase 3) down-regulates POU5F1 by phosphorylation at Ser111 (ESNSDGAsPEPCTVT).
  Evidence (PMID 23024368; Homo sapiens): Phosphorylation of this site downregulates nanog, sox2, rex1 and upregulates bmp4, gata6, ddlx5.
22. STUB1 (E3 ubiquitin-protein ligase CHIP) destabilizes POU5F1 by ubiquitination at Lys284 (WFCNRRQkGKRSSSD).
  Evidence (PMID 29511337; Homo sapiens): CHIP overexpression decreased OCT4 stability through proteasomal degradation. CHIP E3 ligase ubiquitinates OCT4 at lysine 284. These data suggest that CHIP induces OCT4 ubiquitination and degradation.
23. TRIM32 (E3 ubiquitin-protein ligase TRIM32) destabilizes POU5F1 by ubiquitination.
  Evidence (PMID 26307407; Homo sapiens): This further supports that TRIM32 and Oct4 do physically interact, so that TRIM32 can specifically ubiquitinate Oct4 and thereby target it for degradation.
24. WWP2 (NEDD4-like E3 ubiquitin-protein ligase WWP2) down-regulates the quantity of POU5F1 by ubiquitination.
  Evidence (PMID 19274063; Homo sapiens, HEK-293 cell): WWP2 promotes degradation of transcription factor OCT4 in human embryonic stem cells Here, we report that human WWP2, an E3 ubiquitin (Ub)-protein ligase, interacts with OCT4 specifically through its WW domain and enhances Ub modification of OCT4 both in vitro and in vivo.